uncharacterized protein
KEGG ortholog K07148

Functional classification
* KEGG Orthology (KO) > Not Included in Pathway or Brite > Poorly characterized > Function unknown

Genes in model organisms
* Escherichia coli K-12 MG1655: yeiB
* Bacillus subtilis subsp. subtilis 168: yrkO, yxaH

Cross-references
* COG: COG2311

References
* Weickert MJ and Adhya S. Isorepressor of the gal regulon in Escherichia coli. J Mol Biol 226:69-83 (1992) PMID:1619663
